chenodeoxycholoyl-CoA(4-) (Homo sapiens): relations recorded in HumanCyc
Pathway Commons derived these pairs by rule from the database's reactions. Any PMIDs belong to those reactions, and may not test the pair.

chenodeoxycholoyl-CoA(4-) is used to produce 3alpha,7alpha-dihydroxy-24-oxo-5beta-cholestan-26-oyl-CoA(4-); coenzyme A(4-) [PMID 2037576, 8034703, 10884298, 11980911, 12543708, 12663868 and 1 more]; glycochenodeoxycholate [PMID 2037576, 8034703, 10884298, 11980911, 12543708, 12663868 and 1 more]; taurochenodeoxycholate.
chenodeoxycholoyl-CoA(4-) reacts with glycine zwitterion [PMID 2037576, 8034703, 10884298, 11980911, 12543708, 12663868 and 1 more]; propionyl-CoA(4-); taurine zwitterion [PMID 2037576, 8034703, 10884298, 11980911, 12543708, 12663868 and 1 more].